Class: nuclear hormone receptor

Members:
1. RAR-related orphan receptor-α: RORA (RAR related orphan receptor A)
2. RAR-related orphan receptor-β: RORB (RAR related orphan receptor B)
3. RAR-related orphan receptor-γ: RORC (RAR related orphan receptor C)

Target family: 1F. Retinoic acid-related orphans